Complex: Cyclin-dependent protein kinase 5 holoenzyme complex, p25 variant
Organism: Homo sapiens
Complex Portal accession: CPX-3142
Also called: CDK5-p25 complex; cyclin-dependent kinase 5 complex; Cyclin-dependent kinase 5/CDK5 activator 1; CDK5-CD5R1(p25) complex
Assembly: Heterodimer

A proline-directed serine/threonine kinase complex that functions in neuronal activities unrelated to cell-cycle progression, including neuronal migration during the development of the central nervous system, dendritic spine morphogenesis, cortical lamination, fasciculation of axon fibres, synaptic activity, neuronal survival, and neuronal cell death in post-mitotic neurons. Phosphorylates cytoskeletal proteins. Participates in the regulation of the circadian clock by modulating the function of CLOCK protein (O15516). Unlike most CDKs, CDK5 is directly activated by the specific activators CDK5R1 (Q15078) and CDK5R2 (Q13319). Although cyclin I (Q14094) appears to be involved in the activation of CDK5 in the anti-apoptotic pathway (PMID:19729834) direct binding assays have yet to be published. Predominantly nuclear. The variant p35-CDK5 (CPX-2201) is cytoplasmic, in association with plasma membrane. Whether CDK5-p25 is over- or under-expressed in patients with Alzheimer's Disease and possibly other neurodegenerative diseases is unclear as both situations have been observed according to the literature.

Gene Ontology: protein kinase 5 complex (GO:0016533); cyclin-dependent protein serine/threonine kinase activity (GO:0004693); cyclin-dependent protein kinase holoenzyme complex (GO:0000307)

Components:
- CDK5 (Cyclin-dependent kinase 5, UniProt Q00535), 1 copy
- CDK5R1 processed chain (Cyclin-dependent kinase 5 activator 1, UniProt Q15078-PRO_0000004795), 1 copy

EC: 2.7.11.1
Rhea reactions: RHEA:17989, RHEA:46608
PDB structures: 3o0g, 1unh, 1ung, 1unl, 1h4l
ChEMBL targets: CHEMBL1907600
Evidence: physical interaction evidence used in manual assertion (ECO:0000353); intact:EBI-1041602
References: PMID 16039528, PMID 18507738